# NrfR regulon

Organism: Bacteroides uniformis ATCC 8492
Source: RegPrecise 3
Regulator type: Transcription factor
Regulation mode: activator
Size: 5 genes in 1 operons
Method: comparative genomics reconstruction; positions are relative to the first gene's start codon

Regulated operons:
- nrfH-nrfA-nrfI-nrfE-nrfP. Site: AATGTAATCATGATTACACT at -64 (score 6.5). Genes: nrfH (BACUNI_04432): Cytochrome c nitrite reductase, small subunit NrfH; nrfA (BACUNI_04431): Cytochrome c552 precursor (EC 1.7.2.2); nrfI (BACUNI_04430): Cytochrome c biogenesis protein; nrfE (BACUNI_04429): Cytochrome c biogenesis protein; nrfP (BACUNI_04428): Predicted porin, associated with nitrate respiration.

Biological process: Nitrate and nitrite respiration
Effector: Nitrite
Regulator family: CRP
Regulator locus tag: BACUNI_04427
Regulog: NrfR - Bacteroidaceae
